# 12alpha-Hydroxy-3-oxochola-4,6-dien-24-oyl-CoA
KEGG compound C21470

Properties
* Formula: C45H68N7O19P3S
* Exact mass: 1135.3504
* Mol weight: 1136.04

Reactions
* 7alpha,12alpha-Dihydroxy-3-oxochol-4-en-24-oyl-CoA <=> 12alpha-Hydroxy-3-oxochola-4,6-dien-24-oyl-CoA + H2O (R11565, EC 4.2.1.106)
* 12alpha-Hydroxy-3-oxochol-4-en-24-oyl-CoA + NAD+ <=> 12alpha-Hydroxy-3-oxochola-4,6-dien-24-oyl-CoA + NADH + H+ (R12108, EC 1.3.1.114)

Cross-references
* PubChem: 329970422
